# Creb3l3-Ppara-Sirt1 mouse
Organism: Mus musculus
Source: CORUM 5.0

Subunits:
1. Creb3l3
2. Ppara
3. Sirt1